Regulon: DicA regulon
Species: Escherichia coli K-12 MG1655
Database: RegulonDB 14.5
Description: The transcription factor DicA, "Division control," is a temperature-sensitive repressor that controls the transcription of genes involved in the cell division process and activation of its own expression . Nevertheless, the signal to which DicA responds is still unknown. The family to which DicA belongs has not been established; it is a protein of 15 kDa with a hypothetical DNA-binding domain in the N-terminal domain []. DicA is homologous in structure and function to RovA (Yersinia) and SlyA (Salmonella), both of which are activators for pathogenicity-related genes .
Encoded by: dicA
Also called: FtsT; DicA
Active forms: DicA
Regulator type: transcription factor
Targets: 9 genes (1 activated, 8 repressed, 0 both)
Site symmetry: inverted-repeat
Sequences: binding site in capitals, flanks in lower case

Regulated transcription units and genes:
- dicC-ydfXW (promoter dicCp, sigma70): dicC, Qin prophage; putative DNA-binding transcriptional regulator DicC; ydfX, Qin prophage; protein YdfX; ydfW, Qin prophage; protein YdfW
    repressor, site aacatctatcTTGTTAGTTATGACTAACAAtaaaggtgtt at 2.5 from the transcription start; strong evidence (inferred by a human based on computational evidence; binding of purified proteins; gene expression analysis; high-throughput dna affinity purification (dap) sequencing). PMID 23028867, 34824476
- dicA: dicA, DNA-binding transcriptional dual regulator DicA
    activator, site aacacctttaTTGTTAGTCATAACTAACAAgatagatgtt at -59.5 from the first gene; strong evidence (inferred by a human based on computational evidence; binding of purified proteins; gene expression analysis; high-throughput dna affinity purification (dap) sequencing). PMID 23028867, 34824476
- dicB-ydfDE-insD-intQ (promoter dicBp, sigma70): dicB, Qin prophage; cell division inhibition protein DicB; ydfD, Qin prophage; lysis protein; ydfE, Qin prophage; protein YdfE; insD7, Qin prophage; putative transposase; intQ, Qin prophage; putative defective integrase
    repressor; weak evidence (beta-galactosidase reporter gene assay evidence; gene expression analysis). PMID 37439671, 3911021
